Curated chemical-gene interactions, Comparative Toxicogenomics Database
Organism: Canis lupus familiaris

Interactions in context:
- CYP2E1 protein affects the metabolism of the compound (PMID 8592870)

Compound: 2-cresol (MeSH C034047)
